A compound

Properties:
- Formula: C19H36O2
- Exact mass: 296.2715
- Mol weight: 296.49

Classification:
- Lipids > FA  Fatty acyls > FA07 Fatty esters > FA0710 Short fatty esters

The compound described above: Oleic acid methyl ester
KEGG compound C03425
Also called: Methyl oleate

Cross-references:
- CAS: 112-62-9
- PubChem: 6252
- ChEBI: 177481 180949 27542
- LIPIDMAPS: LMFA07010965
- KNApSAcK: C00030760
- NIKKAJI: J95.401B
